Left side:
- orsellinate [o-orsellinate]: CHEBI:16162; formula C8H7O4, charge -1; SMILES Cc1cc(O)cc(O)c1C(=O)[O-]
- (2E,6E)-farnesyl diphosphate [2-trans,6-trans-farnesyl diphosphate(3−)]: CHEBI:175763; formula C15H25O7P2, charge -3; SMILES CC(C)=CCC/C(C)=C/CC/C(C)=C/COP(=O)([O-])OP(=O)([O-])[O-]
Right side:
- ilicicolinate B: CHEBI:146152; formula C23H31O4, charge -1; SMILES CC(C)=CCC/C(C)=C/CC/C(C)=C/Cc1c(O)cc(C)c(C(=O)[O-])c1O
- diphosphate [diphosphate(3−)]: CHEBI:33019; formula HO7P2, charge -3; SMILES O=P([O-])([O-])OP(=O)([O-])O
Reaction SMILES (left to right): CC1=C(C(=O)[O-])C(O)=CC(O)=C1.CC(C)=CCC/C(C)=C/CC/C(C)=C/COP(=O)([O-])OP(=O)([O-])[O-]>>CC(C)=CCC/C(C)=C/CC/C(C)=C/CC1=C(O)C(C(=O)[O-])=C(C)C=C1O.O=P([O-])([O-])OP(=O)([O-])O
Status: approved, chemically balanced.

Enzymes curated in Swiss-Prot (2 proteins, 2 organisms):
- Acremonium egyptiacum (Oospora egyptiaca): ascA, Prenyltransferase ascA (A0A455R413; physiological direction left-to-right; experimental; PMID:30952781, PMID:35418536)
- Stachybotrys bisbyi (Hyalostachybotrys bisbyi): stbC, Prenyltransferase stbC (A0A193PS58; physiological direction left-to-right; experimental; PMID:26972702)

Literature: PMID:26972702, PMID:30952781

These participants make up RHEA:63012: orsellinate + (2E,6E)-farnesyl diphosphate = ilicicolinate B + diphosphate
Cross-references: MetaCyc RXN-20901
